MNXR171777: reaction in the MetaNetX namespace

Reaction: 2 Fe(II)-[cytochrome c] (MNXM1090057) + propanal (MNXM821) = 2 Fe(III)-[cytochrome c] (MNXM1090881) + 1-propanol (MNXM6396)
Not balanced or not checked.
Compounds:
- Fe(II)-[cytochrome c] (MNXM1090057; rheaG:10350)
- propanal (MNXM821; chebi:17153), C3H6O, charge 0, SMILES CCC=O
- Fe(III)-[cytochrome c] (MNXM1090881; rheaG:14399)
- 1-propanol (MNXM6396; chebi:28831), C3H8O, charge 0, SMILES CCCO

The same reaction in each source database:
- Rhea 62204: 1-propanol + 2 Fe(III)-[cytochrome c] = propanal + 2 Fe(II)-[cytochrome c] + 2 H(+)
